Overlapping Alzheimer-related protein association network of AD-iPS5 neurons and of AD-iPS26B neurons
Induced pluripotent stem cell-derived neuronal cells from a sporadic Alzheimer’s disease donor as a model for investigating AD-associated gene regulatory networks. Amir M Hossini, et al. BMC Genomics. 2015;16(1):84. PMC4344782, F11

Overlapping Alzheimer-related protein association network of AD-iPS5 neurons and of AD-iPS26B neurons. Protein association network of genes down-regulated in both AD-iPS5 neurons vs. H9 neurons and in AD-iPS26B neurons vs. H9 neurons comparisons of one neuronal differentiation. Protein interaction network retrieved from STRING v9 using genes from the Alzheimer disease pathway down-regulated in AD-iPS5 vs. H9 neurons and in AD-iPS26B vs. H9 neurons experiments. The network circles represent proteins. The lines between the circles show the functional association. Co-expression evidence: black, database evidence: light blue, textmining evidence: yellow, experimental evidence: purple, co-occurrence evidence: blue, neighborhood evidence: green, fusion evidence: red.

Automatic matches of the figure's words to Homo sapiens gene names (unchecked): NDUFA3, COX7A2, COX6A1, NDUFA2, NDUFA7, COX6C, NDUFB3, COX7C, NDUFAB1, COXFA4, NDUFC2, COX5B, NDUFB5, CYC1, NDUFA8, NDUFS4, NDUFV2, NDUFB7, COX7B, NDUFB6, SNCA, HSD17B10, GSK3B, APP, SDHA, GAPDH, CALM3, CALM2, ATP2A2
